Type: synthetic organic

Targets:
5-HT2A receptor [HTR2A] (antagonist; pKi 6.2; human; PMID 15107597)
5-HT2A receptor [Htr2a] (antagonist; pKi 6.5; rat; PMID 15107597)
5-HT2B receptor [HTR2B] (antagonist, selective; pKi 9.0; human; PMID 15107597)
5-HT2C receptor [HTR2C] (antagonist; pKi 7.7; human; PMID 15107597)

Ligand: EGIS-7625